penicillin-binding protein 2 prime
KEGG ortholog K02545
Symbol: mecA
EC: 3.4.16.4

[Pathways]
Peptidoglycan biosynthesis (map00550)
Metabolic pathways (map01100)
beta-Lactam resistance (map01501)

[Modules]
Methicillin resistance (M00625)

[Functional classification]
KEGG Orthology (KO) > Brite Hierarchies > Protein families: metabolism > Peptidoglycan biosynthesis and degradation proteins
KEGG Orthology (KO) > Brite Hierarchies > Protein families: signaling and cellular processes > Antimicrobial resistance genes
Enzymes > 3. Hydrolases > 3.4  Acting on peptide bonds (peptidases) > 3.4.16  Serine-type carboxypeptidases > 3.4.16.4  serine-type D-Ala-D-Ala carboxypeptidase
Peptidoglycan biosynthesis and degradation proteins > Peptidoglycan biosynthesis and degradation > DD-Transpeptidase (Class B PBP)
Antimicrobial resistance genes > Gene sets > beta-Lactam resistance modules > Methicillin resistance

[Cross-references]
COG: COG0768
GO: 0008658 0009002

[References]
Turutoglu H et al. Methicillin and aminoglycoside resistance in Staphylococcus aureus isolates from bovine mastitis and sequence analysis of their mecA genes. Vet Res Commun 33:945-56 (2009) doi:10.1007/s11259-009-9313-5
